# IFNL2
Organism: Homo sapiens
Protein name: Interferon lambda-2

Receptors in cell-cell communication lists:
IFNLR1 (Interferon lambda receptor 1): listed by CellCall (via LIANA), CellTalkDB, Cellinker (via LIANA), ConnectomeDB2025, Guide to Pharmacology (via LIANA), LRdb, NicheNet v1, NicheNet v2, OmniPath ligrecextra, Qiao 2014, Ramilowski 2015, connectomeDB2020, iTALK; secreted ligand; literature supported; stimulation; PMID 12974481, 12469119, 17208301, 23331499
IL10RB (Interleukin-10 receptor subunit beta): listed by CellCall (via LIANA), CellTalkDB, Cellinker (via LIANA), ConnectomeDB2025, Guide to Pharmacology (via LIANA), LRdb, NicheNet v1, NicheNet v2, OmniPath ligrecextra, Qiao 2014, Ramilowski 2015, connectomeDB2020, iTALK; secreted ligand; literature supported; stimulation; PMID 12974481, 12469119, 17208301, 23331499
IFNLR1+IL10RB: listed by CellPhoneDB (via LIANA), ICELLNET (via LIANA), LIANA consensus, OmniPath ligrecextra; PMID 12469119
IL10RB+IFNLR1: listed by CellPhoneDB v5, ICELLNET v2; Signaling by Interferon; ligand-receptor; Cytokine: type 2; PMID 9208871, 12469119